Target: ADPRHL1
Organism: Homo sapiens
Identifier: Q8NDY3
Protein name: Inactive ADP-ribosyltransferase ARH2

Regulation collected from pathway and interaction resources:
1. AR (Androgen receptor) regulates transcription of ADPRHL1 [HTRIdb; PMID 20610535]
2. STAT6 (Signal transducer and activator of transcription 6) regulates transcription of ADPRHL1 [PAZAR; PMID 21828071]

Intercellular roles and location: intracellular